iprodione
Oncorhynchus mykiss, Comparative Toxicogenomics Database, MeSH C033148

Iprodione results in increased activity of protein:
- AHR (PMID 15820101)

Iprodione results in increased expression of mRNA:
- CYP1A3 (PMID 15820101)

Interactions in context:
- alpha-naphthoflavone inhibits the reaction [iprodione results in increased expression of CYP1A3 mRNA] (PMID 15820101)
- Genistein inhibits the reaction [iprodione results in increased expression of CYP1A3 mRNA] (PMID 15820101)
- Staurosporine inhibits the reaction [iprodione results in increased expression of CYP1A3 mRNA] (PMID 15820101)
